# 2-(L-Cystein-S-yl)-2-(1H-indol-3-yl)acetonitrile
KEGG compound C21719

Properties:
  Formula: C13H13N3O2S
  Exact mass: 275.0728
  Mol weight: 275.33

Reactions:
  2-(L-Cystein-S-yl)-2-(1H-indol-3-yl)acetonitrile + 2 [Reduced NADPH---hemoprotein reductase] + 2 Oxygen <=> Camalexin + Hydrogen cyanide + CO2 + 2 [Oxidized NADPH---hemoprotein reductase] + 4 H2O (R11813, EC 1.14.19.52)
  2-(L-Cystein-S-yl)-2-(1H-indol-3-yl)acetonitrile + [Reduced NADPH---hemoprotein reductase] + Oxygen <=> (R)-Dihydrocamalexate + Hydrogen cyanide + [Oxidized NADPH---hemoprotein reductase] + 2 H2O (R11814, EC 1.14.19.52)

Cross-references:
  PubChem: 350078296
